alpha-pinene (part 8 of 25)
Homo sapiens, Comparative Toxicogenomics Database, MeSH C005451

- [Acrolein co-treated with methacrylaldehyde co-treated with alpha-pinene co-treated with Ozone] results in increased oxidation of FAH mRNA (PMID 32699268)
- [Air Pollutants results in increased abundance of [Acrolein co-treated with methacrylaldehyde co-treated with alpha-pinene co-treated with Ozone]] which results in increased oxidation of FAH mRNA (PMID 32699268)
- [Acrolein co-treated with methacrylaldehyde co-treated with alpha-pinene co-treated with Ozone] results in increased expression of FAM114A1 mRNA (PMID 32699268)
- [Air Pollutants results in increased abundance of [Acrolein co-treated with methacrylaldehyde co-treated with alpha-pinene co-treated with Ozone]] which results in increased expression of FAM114A1 mRNA (PMID 32699268)
- [Acrolein co-treated with methacrylaldehyde co-treated with alpha-pinene co-treated with Ozone] results in increased oxidation of FAM133B mRNA (PMID 32699268)
- [Air Pollutants results in increased abundance of [Acrolein co-treated with methacrylaldehyde co-treated with alpha-pinene co-treated with Ozone]] which results in increased oxidation of FAM133B mRNA (PMID 32699268)
- [Acrolein co-treated with methacrylaldehyde co-treated with alpha-pinene co-treated with Ozone] results in increased expression of FAM193A mRNA (PMID 32699268)
- [Air Pollutants results in increased abundance of [Acrolein co-treated with methacrylaldehyde co-treated with alpha-pinene co-treated with Ozone]] which results in increased expression of FAM193A mRNA (PMID 32699268)
- [Acrolein co-treated with methacrylaldehyde co-treated with alpha-pinene co-treated with Ozone] results in increased oxidation of FAM216A mRNA (PMID 32699268)
- [Air Pollutants results in increased abundance of [Acrolein co-treated with methacrylaldehyde co-treated with alpha-pinene co-treated with Ozone]] which results in increased oxidation of FAM216A mRNA (PMID 32699268)
- [Acrolein co-treated with methacrylaldehyde co-treated with alpha-pinene co-treated with Ozone] results in decreased expression of FAM47E-STBD1 mRNA (PMID 32699268)
- [Air Pollutants results in increased abundance of [Acrolein co-treated with methacrylaldehyde co-treated with alpha-pinene co-treated with Ozone]] which results in decreased expression of FAM47E-STBD1 mRNA (PMID 32699268)
- [Acrolein co-treated with methacrylaldehyde co-treated with alpha-pinene co-treated with Ozone] results in increased expression of FAM50B mRNA (PMID 32699268)
- [Air Pollutants results in increased abundance of [Acrolein co-treated with methacrylaldehyde co-treated with alpha-pinene co-treated with Ozone]] which results in increased expression of FAM50B mRNA (PMID 32699268)
- [Acrolein co-treated with methacrylaldehyde co-treated with alpha-pinene co-treated with Ozone] results in increased expression of FAM53B mRNA (PMID 32699268)
- [Air Pollutants results in increased abundance of [Acrolein co-treated with methacrylaldehyde co-treated with alpha-pinene co-treated with Ozone]] which results in increased expression of FAM53B mRNA (PMID 32699268)
- [Acrolein co-treated with methacrylaldehyde co-treated with alpha-pinene co-treated with Ozone] results in increased oxidation of FANCD2 mRNA (PMID 32699268)
- [Air Pollutants results in increased abundance of [Acrolein co-treated with methacrylaldehyde co-treated with alpha-pinene co-treated with Ozone]] which results in increased oxidation of FANCD2 mRNA (PMID 32699268)
- [Acrolein co-treated with methacrylaldehyde co-treated with alpha-pinene co-treated with Ozone] results in increased oxidation of FARSA mRNA (PMID 32699268)
- [Air Pollutants results in increased abundance of [Acrolein co-treated with methacrylaldehyde co-treated with alpha-pinene co-treated with Ozone]] which results in increased oxidation of FARSA mRNA (PMID 32699268)
- [Acrolein co-treated with methacrylaldehyde co-treated with alpha-pinene co-treated with Ozone] results in increased expression of FAS mRNA (PMID 32699268)
- [Air Pollutants results in increased abundance of [Acrolein co-treated with methacrylaldehyde co-treated with alpha-pinene co-treated with Ozone]] which results in increased expression of FAS mRNA (PMID 32699268)
- [Acrolein co-treated with methacrylaldehyde co-treated with alpha-pinene co-treated with Ozone] results in increased expression of FASN mRNA (PMID 32699268)
- [Air Pollutants results in increased abundance of [Acrolein co-treated with methacrylaldehyde co-treated with alpha-pinene co-treated with Ozone]] which results in increased expression of FASN mRNA (PMID 32699268)
- [Acrolein co-treated with methacrylaldehyde co-treated with alpha-pinene co-treated with Ozone] results in increased expression of FASTK mRNA (PMID 32699268)
- [Air Pollutants results in increased abundance of [Acrolein co-treated with methacrylaldehyde co-treated with alpha-pinene co-treated with Ozone]] which results in increased expression of FASTK mRNA (PMID 32699268)
- [Acrolein co-treated with methacrylaldehyde co-treated with alpha-pinene co-treated with Ozone] results in increased oxidation of FAT1 mRNA (PMID 32699268)
- [Air Pollutants results in increased abundance of [Acrolein co-treated with methacrylaldehyde co-treated with alpha-pinene co-treated with Ozone]] which results in increased oxidation of FAT1 mRNA (PMID 32699268)
- [Acrolein co-treated with methacrylaldehyde co-treated with alpha-pinene co-treated with Ozone] results in increased oxidation of FBN2 mRNA (PMID 32699268)
- [Air Pollutants results in increased abundance of [Acrolein co-treated with methacrylaldehyde co-treated with alpha-pinene co-treated with Ozone]] which results in increased oxidation of FBN2 mRNA (PMID 32699268)
- [Acrolein co-treated with methacrylaldehyde co-treated with alpha-pinene co-treated with Ozone] results in increased oxidation of FBXL19 mRNA (PMID 32699268)
- [Air Pollutants results in increased abundance of [Acrolein co-treated with methacrylaldehyde co-treated with alpha-pinene co-treated with Ozone]] which results in increased oxidation of FBXL19 mRNA (PMID 32699268)
- [Acrolein co-treated with methacrylaldehyde co-treated with alpha-pinene co-treated with Ozone] results in decreased expression of FBXL4 mRNA (PMID 32699268)
- [Air Pollutants results in increased abundance of [Acrolein co-treated with methacrylaldehyde co-treated with alpha-pinene co-treated with Ozone]] which results in decreased expression of FBXL4 mRNA (PMID 32699268)
- [Acrolein co-treated with methacrylaldehyde co-treated with alpha-pinene co-treated with Ozone] results in increased oxidation of FBXL6 mRNA (PMID 32699268)
- [Air Pollutants results in increased abundance of [Acrolein co-treated with methacrylaldehyde co-treated with alpha-pinene co-treated with Ozone]] which results in increased oxidation of FBXL6 mRNA (PMID 32699268)
- [Acrolein co-treated with methacrylaldehyde co-treated with alpha-pinene co-treated with Ozone] results in decreased expression of and results in increased oxidation of FBXO3 mRNA (PMID 32699268)
- [Air Pollutants results in increased abundance of [Acrolein co-treated with methacrylaldehyde co-treated with alpha-pinene co-treated with Ozone]] which results in decreased expression of and results in increased oxidation of FBXO3 mRNA (PMID 32699268)
- [Acrolein co-treated with methacrylaldehyde co-treated with alpha-pinene co-treated with Ozone] results in increased oxidation of FBXO36 mRNA (PMID 32699268)
- [Air Pollutants results in increased abundance of [Acrolein co-treated with methacrylaldehyde co-treated with alpha-pinene co-treated with Ozone]] which results in increased oxidation of FBXO36 mRNA (PMID 32699268)
- [Acrolein co-treated with methacrylaldehyde co-treated with alpha-pinene co-treated with Ozone] affects the expression of and affects the oxidation of FDFT1 mRNA (PMID 32699268)
- [Acrolein co-treated with methacrylaldehyde co-treated with alpha-pinene co-treated with Ozone] results in decreased expression of FDFT1 protein (PMID 32699268)
- [Air Pollutants results in increased abundance of [Acrolein co-treated with methacrylaldehyde co-treated with alpha-pinene co-treated with Ozone]] which affects the expression of and affects the oxidation of FDFT1 mRNA (PMID 32699268)
- [Air Pollutants results in increased abundance of [Acrolein co-treated with methacrylaldehyde co-treated with alpha-pinene co-treated with Ozone]] which results in decreased expression of FDFT1 protein (PMID 32699268)
- [Acrolein co-treated with methacrylaldehyde co-treated with alpha-pinene co-treated with Ozone] results in decreased expression of FERMT1 mRNA (PMID 32699268)
- [Air Pollutants results in increased abundance of [Acrolein co-treated with methacrylaldehyde co-treated with alpha-pinene co-treated with Ozone]] which results in decreased expression of FERMT1 mRNA (PMID 32699268)
- [Acrolein co-treated with methacrylaldehyde co-treated with alpha-pinene co-treated with Ozone] results in increased oxidation of FERMT2 mRNA (PMID 32699268)
- [Air Pollutants results in increased abundance of [Acrolein co-treated with methacrylaldehyde co-treated with alpha-pinene co-treated with Ozone]] which results in increased oxidation of FERMT2 mRNA (PMID 32699268)
- [Acrolein co-treated with methacrylaldehyde co-treated with alpha-pinene co-treated with Ozone] results in increased expression of FGD4 mRNA (PMID 32699268)
- [Air Pollutants results in increased abundance of [Acrolein co-treated with methacrylaldehyde co-treated with alpha-pinene co-treated with Ozone]] which results in increased expression of FGD4 mRNA (PMID 32699268)
- [Acrolein co-treated with methacrylaldehyde co-treated with alpha-pinene co-treated with Ozone] results in decreased expression of FGF2 mRNA (PMID 32699268)
- [Air Pollutants results in increased abundance of [Acrolein co-treated with methacrylaldehyde co-treated with alpha-pinene co-treated with Ozone]] which results in decreased expression of FGF2 mRNA (PMID 32699268)
- [Acrolein co-treated with methacrylaldehyde co-treated with alpha-pinene co-treated with Ozone] affects the expression of FGFR1 mRNA (PMID 32699268)
- [Air Pollutants results in increased abundance of [Acrolein co-treated with methacrylaldehyde co-treated with alpha-pinene co-treated with Ozone]] which affects the expression of FGFR1 mRNA (PMID 32699268)
- [Acrolein co-treated with methacrylaldehyde co-treated with alpha-pinene co-treated with Ozone] results in increased oxidation of FGFRL1 mRNA (PMID 32699268)
- [Air Pollutants results in increased abundance of [Acrolein co-treated with methacrylaldehyde co-treated with alpha-pinene co-treated with Ozone]] which results in increased oxidation of FGFRL1 mRNA (PMID 32699268)
- [Acrolein co-treated with methacrylaldehyde co-treated with alpha-pinene co-treated with Ozone] results in increased expression of FILIP1L mRNA (PMID 32699268)
- [Air Pollutants results in increased abundance of [Acrolein co-treated with methacrylaldehyde co-treated with alpha-pinene co-treated with Ozone]] which results in increased expression of FILIP1L mRNA (PMID 32699268)
- [Acrolein co-treated with methacrylaldehyde co-treated with alpha-pinene co-treated with Ozone] results in increased expression of FIRRM mRNA (PMID 32699268)
- [Air Pollutants results in increased abundance of [Acrolein co-treated with methacrylaldehyde co-treated with alpha-pinene co-treated with Ozone]] which results in increased expression of FIRRM mRNA (PMID 32699268)
- [Acrolein co-treated with methacrylaldehyde co-treated with alpha-pinene co-treated with Ozone] results in increased oxidation of FKRP mRNA (PMID 32699268)
- [Air Pollutants results in increased abundance of [Acrolein co-treated with methacrylaldehyde co-treated with alpha-pinene co-treated with Ozone]] which results in increased oxidation of FKRP mRNA (PMID 32699268)
- [Acrolein co-treated with methacrylaldehyde co-treated with alpha-pinene co-treated with Ozone] results in decreased expression of and results in increased oxidation of FKTN mRNA (PMID 32699268)
- [Air Pollutants results in increased abundance of [Acrolein co-treated with methacrylaldehyde co-treated with alpha-pinene co-treated with Ozone]] which results in decreased expression of and results in increased oxidation of FKTN mRNA (PMID 32699268)
- [Acrolein co-treated with methacrylaldehyde co-treated with alpha-pinene co-treated with Ozone] results in increased oxidation of FLAD1 mRNA (PMID 32699268)
- [Air Pollutants results in increased abundance of [Acrolein co-treated with methacrylaldehyde co-treated with alpha-pinene co-treated with Ozone]] which results in increased oxidation of FLAD1 mRNA (PMID 32699268)
- [Acrolein co-treated with methacrylaldehyde co-treated with alpha-pinene co-treated with Ozone] results in increased oxidation of FLII mRNA (PMID 32699268)
- [Air Pollutants results in increased abundance of [Acrolein co-treated with methacrylaldehyde co-treated with alpha-pinene co-treated with Ozone]] which results in increased oxidation of FLII mRNA (PMID 32699268)
- [Acrolein co-treated with methacrylaldehyde co-treated with alpha-pinene co-treated with Ozone] results in increased expression of and results in increased oxidation of FLOT2 mRNA (PMID 32699268)
- [Air Pollutants results in increased abundance of [Acrolein co-treated with methacrylaldehyde co-treated with alpha-pinene co-treated with Ozone]] which results in increased expression of and results in increased oxidation of FLOT2 mRNA (PMID 32699268)
- [Acrolein co-treated with methacrylaldehyde co-treated with alpha-pinene co-treated with Ozone] results in decreased expression of FLRT3 mRNA (PMID 32699268)
- [Air Pollutants results in increased abundance of [Acrolein co-treated with methacrylaldehyde co-treated with alpha-pinene co-treated with Ozone]] which results in decreased expression of FLRT3 mRNA (PMID 32699268)
- [Acrolein co-treated with methacrylaldehyde co-treated with alpha-pinene co-treated with Ozone] results in decreased expression of FN1 mRNA (PMID 32699268)
- [Air Pollutants results in increased abundance of [Acrolein co-treated with methacrylaldehyde co-treated with alpha-pinene co-treated with Ozone]] which results in decreased expression of FN1 mRNA (PMID 32699268)
- [Acrolein co-treated with methacrylaldehyde co-treated with alpha-pinene co-treated with Ozone] results in increased oxidation of FN3KRP mRNA (PMID 32699268)
- [Air Pollutants results in increased abundance of [Acrolein co-treated with methacrylaldehyde co-treated with alpha-pinene co-treated with Ozone]] which results in increased oxidation of FN3KRP mRNA (PMID 32699268)
- [Acrolein co-treated with methacrylaldehyde co-treated with alpha-pinene co-treated with Ozone] results in increased oxidation of FNBP1L mRNA (PMID 32699268)
- [Air Pollutants results in increased abundance of [Acrolein co-treated with methacrylaldehyde co-treated with alpha-pinene co-treated with Ozone]] which results in increased oxidation of FNBP1L mRNA (PMID 32699268)
- [Acrolein co-treated with methacrylaldehyde co-treated with alpha-pinene co-treated with Ozone] results in increased oxidation of FNIP1 mRNA (PMID 32699268)
- [Air Pollutants results in increased abundance of [Acrolein co-treated with methacrylaldehyde co-treated with alpha-pinene co-treated with Ozone]] which results in increased oxidation of FNIP1 mRNA (PMID 32699268)
- [Acrolein co-treated with methacrylaldehyde co-treated with alpha-pinene co-treated with Ozone] results in increased oxidation of FNTA mRNA (PMID 32699268)
- [Air Pollutants results in increased abundance of [Acrolein co-treated with methacrylaldehyde co-treated with alpha-pinene co-treated with Ozone]] which results in increased oxidation of FNTA mRNA (PMID 32699268)
- [Acrolein co-treated with methacrylaldehyde co-treated with alpha-pinene co-treated with Ozone] results in decreased expression of and results in increased oxidation of FOCAD mRNA (PMID 32699268)
- [Air Pollutants results in increased abundance of [Acrolein co-treated with methacrylaldehyde co-treated with alpha-pinene co-treated with Ozone]] which results in decreased expression of and results in increased oxidation of FOCAD mRNA (PMID 32699268)
- [Acrolein co-treated with methacrylaldehyde co-treated with alpha-pinene co-treated with Ozone] affects the expression of FOS mRNA (PMID 32699268)
- [Air Pollutants results in increased abundance of [Acrolein co-treated with methacrylaldehyde co-treated with alpha-pinene co-treated with Ozone]] which affects the expression of FOS mRNA (PMID 32699268)
- [Acrolein co-treated with methacrylaldehyde co-treated with alpha-pinene co-treated with Ozone] results in decreased expression of FOXK1 mRNA (PMID 32699268)
- [Air Pollutants results in increased abundance of [Acrolein co-treated with methacrylaldehyde co-treated with alpha-pinene co-treated with Ozone]] which results in decreased expression of FOXK1 mRNA (PMID 32699268)
- [Acrolein co-treated with methacrylaldehyde co-treated with alpha-pinene co-treated with Ozone] results in decreased expression of FOXP1 mRNA (PMID 32699268)
- [Air Pollutants results in increased abundance of [Acrolein co-treated with methacrylaldehyde co-treated with alpha-pinene co-treated with Ozone]] which results in decreased expression of FOXP1 mRNA (PMID 32699268)
- [Acrolein co-treated with methacrylaldehyde co-treated with alpha-pinene co-treated with Ozone] results in increased oxidation of FPGS mRNA (PMID 32699268)
- [Air Pollutants results in increased abundance of [Acrolein co-treated with methacrylaldehyde co-treated with alpha-pinene co-treated with Ozone]] which results in increased oxidation of FPGS mRNA (PMID 32699268)
- [Acrolein co-treated with methacrylaldehyde co-treated with alpha-pinene co-treated with Ozone] results in increased oxidation of FRMD6 mRNA (PMID 32699268)
- [Air Pollutants results in increased abundance of [Acrolein co-treated with methacrylaldehyde co-treated with alpha-pinene co-treated with Ozone]] which results in increased oxidation of FRMD6 mRNA (PMID 32699268)
- [Acrolein co-treated with methacrylaldehyde co-treated with alpha-pinene co-treated with Ozone] results in increased oxidation of FSBP mRNA (PMID 32699268)
- [Air Pollutants results in increased abundance of [Acrolein co-treated with methacrylaldehyde co-treated with alpha-pinene co-treated with Ozone]] which results in increased oxidation of FSBP mRNA (PMID 32699268)
- [Acrolein co-treated with methacrylaldehyde co-treated with alpha-pinene co-treated with Ozone] results in decreased expression of FSD1L mRNA (PMID 32699268)
- [Air Pollutants results in increased abundance of [Acrolein co-treated with methacrylaldehyde co-treated with alpha-pinene co-treated with Ozone]] which results in decreased expression of FSD1L mRNA (PMID 32699268)
- [Acrolein co-treated with methacrylaldehyde co-treated with alpha-pinene co-treated with Ozone] results in decreased expression of and results in increased oxidation of FTH1 mRNA (PMID 32699268)
- [Air Pollutants results in increased abundance of [Acrolein co-treated with methacrylaldehyde co-treated with alpha-pinene co-treated with Ozone]] which results in decreased expression of and results in increased oxidation of FTH1 mRNA (PMID 32699268)
- [Acrolein co-treated with methacrylaldehyde co-treated with alpha-pinene co-treated with Ozone] results in increased oxidation of FTO mRNA (PMID 32699268)
- [Air Pollutants results in increased abundance of [Acrolein co-treated with methacrylaldehyde co-treated with alpha-pinene co-treated with Ozone]] which results in increased oxidation of FTO mRNA (PMID 32699268)
- [Acrolein co-treated with methacrylaldehyde co-treated with alpha-pinene co-treated with Ozone] results in decreased expression of FUS mRNA (PMID 32699268)
- [Air Pollutants results in increased abundance of [Acrolein co-treated with methacrylaldehyde co-treated with alpha-pinene co-treated with Ozone]] which results in decreased expression of FUS mRNA (PMID 32699268)
- [Acrolein co-treated with methacrylaldehyde co-treated with alpha-pinene co-treated with Ozone] results in decreased expression of FYCO1 mRNA (PMID 32699268)
- [Air Pollutants results in increased abundance of [Acrolein co-treated with methacrylaldehyde co-treated with alpha-pinene co-treated with Ozone]] which results in decreased expression of FYCO1 mRNA (PMID 32699268)
- [Acrolein co-treated with methacrylaldehyde co-treated with alpha-pinene co-treated with Ozone] results in increased oxidation of FZD3 mRNA (PMID 32699268)
- [Air Pollutants results in increased abundance of [Acrolein co-treated with methacrylaldehyde co-treated with alpha-pinene co-treated with Ozone]] which results in increased oxidation of FZD3 mRNA (PMID 32699268)
- [Acrolein co-treated with methacrylaldehyde co-treated with alpha-pinene co-treated with Ozone] results in increased oxidation of FZR1 mRNA (PMID 32699268)
- [Air Pollutants results in increased abundance of [Acrolein co-treated with methacrylaldehyde co-treated with alpha-pinene co-treated with Ozone]] which results in increased oxidation of FZR1 mRNA (PMID 32699268)
- [Acrolein co-treated with methacrylaldehyde co-treated with alpha-pinene co-treated with Ozone] results in decreased expression of G3BP1 mRNA (PMID 32699268)
- [Air Pollutants results in increased abundance of [Acrolein co-treated with methacrylaldehyde co-treated with alpha-pinene co-treated with Ozone]] which results in decreased expression of G3BP1 mRNA (PMID 32699268)
- [Acrolein co-treated with methacrylaldehyde co-treated with alpha-pinene co-treated with Ozone] results in increased expression of GAA mRNA (PMID 32699268)
- [Air Pollutants results in increased abundance of [Acrolein co-treated with methacrylaldehyde co-treated with alpha-pinene co-treated with Ozone]] which results in increased expression of GAA mRNA (PMID 32699268)
- [Acrolein co-treated with methacrylaldehyde co-treated with alpha-pinene co-treated with Ozone] results in increased expression of GABBR1 mRNA (PMID 32699268)
- [Air Pollutants results in increased abundance of [Acrolein co-treated with methacrylaldehyde co-treated with alpha-pinene co-treated with Ozone]] which results in increased expression of GABBR1 mRNA (PMID 32699268)
- [Acrolein co-treated with methacrylaldehyde co-treated with alpha-pinene co-treated with Ozone] results in increased oxidation of GABPA mRNA (PMID 32699268)
- [Air Pollutants results in increased abundance of [Acrolein co-treated with methacrylaldehyde co-treated with alpha-pinene co-treated with Ozone]] which results in increased oxidation of GABPA mRNA (PMID 32699268)
- [Acrolein co-treated with methacrylaldehyde co-treated with alpha-pinene co-treated with Ozone] results in increased expression of GALNT2 mRNA (PMID 32699268)
- [Air Pollutants results in increased abundance of [Acrolein co-treated with methacrylaldehyde co-treated with alpha-pinene co-treated with Ozone]] which results in increased expression of GALNT2 mRNA (PMID 32699268)
- [Acrolein co-treated with methacrylaldehyde co-treated with alpha-pinene co-treated with Ozone] results in increased oxidation of GANAB mRNA (PMID 32699268)
- [Air Pollutants results in increased abundance of [Acrolein co-treated with methacrylaldehyde co-treated with alpha-pinene co-treated with Ozone]] which results in increased oxidation of GANAB mRNA (PMID 32699268)
- [Acrolein co-treated with methacrylaldehyde co-treated with alpha-pinene co-treated with Ozone] results in increased oxidation of GAPVD1 mRNA (PMID 32699268)
- [Air Pollutants results in increased abundance of [Acrolein co-treated with methacrylaldehyde co-treated with alpha-pinene co-treated with Ozone]] which results in increased oxidation of GAPVD1 mRNA (PMID 32699268)
- [Acrolein co-treated with methacrylaldehyde co-treated with alpha-pinene co-treated with Ozone] results in increased oxidation of GARNL3 mRNA (PMID 32699268)
- [Air Pollutants results in increased abundance of [Acrolein co-treated with methacrylaldehyde co-treated with alpha-pinene co-treated with Ozone]] which results in increased oxidation of GARNL3 mRNA (PMID 32699268)
- [Acrolein co-treated with methacrylaldehyde co-treated with alpha-pinene co-treated with Ozone] results in increased expression of GAS6 mRNA (PMID 32699268)
- [Air Pollutants results in increased abundance of [Acrolein co-treated with methacrylaldehyde co-treated with alpha-pinene co-treated with Ozone]] which results in increased expression of GAS6 mRNA (PMID 32699268)
- [Acrolein co-treated with methacrylaldehyde co-treated with alpha-pinene co-treated with Ozone] results in increased oxidation of GATB mRNA (PMID 32699268)
- [Air Pollutants results in increased abundance of [Acrolein co-treated with methacrylaldehyde co-treated with alpha-pinene co-treated with Ozone]] which results in increased oxidation of GATB mRNA (PMID 32699268)
- [Acrolein co-treated with methacrylaldehyde co-treated with alpha-pinene co-treated with Ozone] results in increased oxidation of GATD3 mRNA (PMID 32699268)
- [Air Pollutants results in increased abundance of [Acrolein co-treated with methacrylaldehyde co-treated with alpha-pinene co-treated with Ozone]] which results in increased oxidation of GATD3 mRNA (PMID 32699268)
- [Acrolein co-treated with methacrylaldehyde co-treated with alpha-pinene co-treated with Ozone] results in decreased expression of GBA2 mRNA (PMID 32699268)
- [Air Pollutants results in increased abundance of [Acrolein co-treated with methacrylaldehyde co-treated with alpha-pinene co-treated with Ozone]] which results in decreased expression of GBA2 mRNA (PMID 32699268)
- [Acrolein co-treated with methacrylaldehyde co-treated with alpha-pinene co-treated with Ozone] results in increased oxidation of GBE1 mRNA (PMID 32699268)
- [Air Pollutants results in increased abundance of [Acrolein co-treated with methacrylaldehyde co-treated with alpha-pinene co-treated with Ozone]] which results in increased oxidation of GBE1 mRNA (PMID 32699268)
- [Acrolein co-treated with methacrylaldehyde co-treated with alpha-pinene co-treated with Ozone] results in increased expression of GCC2 mRNA (PMID 32699268)
- [Air Pollutants results in increased abundance of [Acrolein co-treated with methacrylaldehyde co-treated with alpha-pinene co-treated with Ozone]] which results in increased expression of GCC2 mRNA (PMID 32699268)
- [Acrolein co-treated with methacrylaldehyde co-treated with alpha-pinene co-treated with Ozone] affects the expression of GCH1 mRNA (PMID 32699268)
- [Air Pollutants results in increased abundance of [Acrolein co-treated with methacrylaldehyde co-treated with alpha-pinene co-treated with Ozone]] which affects the expression of GCH1 mRNA (PMID 32699268)
- [Acrolein co-treated with methacrylaldehyde co-treated with alpha-pinene co-treated with Ozone] results in increased oxidation of GCHFR mRNA (PMID 32699268)
- [Air Pollutants results in increased abundance of [Acrolein co-treated with methacrylaldehyde co-treated with alpha-pinene co-treated with Ozone]] which results in increased oxidation of GCHFR mRNA (PMID 32699268)
- [Acrolein co-treated with methacrylaldehyde co-treated with alpha-pinene co-treated with Ozone] results in increased oxidation of GDE1 mRNA (PMID 32699268)
- [Air Pollutants results in increased abundance of [Acrolein co-treated with methacrylaldehyde co-treated with alpha-pinene co-treated with Ozone]] which results in increased oxidation of GDE1 mRNA (PMID 32699268)
- [Acrolein co-treated with methacrylaldehyde co-treated with alpha-pinene co-treated with Ozone] results in increased oxidation of GDF6 mRNA (PMID 32699268)
- [Air Pollutants results in increased abundance of [Acrolein co-treated with methacrylaldehyde co-treated with alpha-pinene co-treated with Ozone]] which results in increased oxidation of GDF6 mRNA (PMID 32699268)
- [Acrolein co-treated with methacrylaldehyde co-treated with alpha-pinene co-treated with Ozone] results in increased oxidation of GDI2 mRNA (PMID 32699268)
- [Air Pollutants results in increased abundance of [Acrolein co-treated with methacrylaldehyde co-treated with alpha-pinene co-treated with Ozone]] which results in increased oxidation of GDI2 mRNA (PMID 32699268)
- [Acrolein co-treated with methacrylaldehyde co-treated with alpha-pinene co-treated with Ozone] results in increased oxidation of GET3 mRNA (PMID 32699268)
- [Air Pollutants results in increased abundance of [Acrolein co-treated with methacrylaldehyde co-treated with alpha-pinene co-treated with Ozone]] which results in increased oxidation of GET3 mRNA (PMID 32699268)
- [Acrolein co-treated with methacrylaldehyde co-treated with alpha-pinene co-treated with Ozone] results in decreased expression of GFM1 mRNA (PMID 32699268)
- [Air Pollutants results in increased abundance of [Acrolein co-treated with methacrylaldehyde co-treated with alpha-pinene co-treated with Ozone]] which results in decreased expression of GFM1 mRNA (PMID 32699268)
- [Acrolein co-treated with methacrylaldehyde co-treated with alpha-pinene co-treated with Ozone] results in increased oxidation of GFUS mRNA (PMID 32699268)
